Templetine
KEGG compound C10786

[Properties]
* Formula: C20H35N3
* Exact mass: 317.2831
* Mol weight: 317.51

[Cross-references]
* CAS: 54274-32-7
* PubChem: 12969
* KNApSAcK: C00002237
* NIKKAJI: J2.779.752K
